Organism: Escherichia coli str. K-12 substr. MG1655
Source: Abasy Atlas

Repressed targets (1):
- rpoD (b3067), RNA polymerase, sigma 70 (sigma D) factor: weak evidence

Regulon: hscC regulon
Regulator gene: b0650, chaperone protein HscC
